Caption: Schematic diagram of the role of the Gα-cAMP/PKA signaling pathway in regulating the production of extracellular-degrading enzymes in C. globosum. Solid lines represent possible direct regulations while dashed lines represent indirect regulations
Paper: Regulation of the Gα-cAMP/PKA signaling pathway in cellulose utilization of Chaetomium globosum. Yang Hu, et al. Microb Cell Fact. 2018;17:160. PMC6182798, F5
Pathway figure: Role of the GAlpha-cAMP/PKA signaling pathway in regulating the production of extracellular-degrading enzymes in C
